Reaction: (E)-3-Fluoro-phosphoenolpyruvate (MNXM165319) + ADP (MNXM40333) = 3-fluoropyruvic acid (MNXM36454) + ATP (MNXM3)
Not balanced or not checked.
Compounds:
- (E)-3-Fluoro-phosphoenolpyruvate (MNXM165319; sabiorkM:22950)
- ADP (MNXM40333; chebi:456216), C10H12N5O10P2, charge -3, SMILES NC1=NC=NC2=C1N=CN2[C@@H]1O[C@H](COP(=O)([O-])OP(=O)([O-])[O-])[C@@H](O)[C@H]1O
- 3-fluoropyruvic acid (MNXM36454; chebi:55521), C3H3FO3, charge 0, SMILES O=C(O)C(=O)CF
- ATP (MNXM3; chebi:30616), C10H12N5O13P3, charge -4, SMILES NC1=NC=NC2=C1N=CN2[C@@H]1O[C@H](COP(=O)([O-])OP(=O)([O-])OP(=O)([O-])[O-])[C@@H](O)[C@H]1O

The same reaction in each source database:
- SABIO-RK: ADP + (E)-3-Fluoro-phosphoenolpyruvate = ATP + 3-Fluoropyruvate

Names: pyruvate kinase
EC numbers: 2.7.1.40 (pyruvate kinase)
Source identifiers: SABIO-RK 7851
MetaNetX MNXR133521
